Reaction: L-alanine (MNXM1105732) + CO2 (MNXM13) + Dialkyl ketone (MNXM736421) = H(+) (MNXM1) + pyruvate (MNXM23) + 2,2-dialkylglycine (MNXM735937)
Mass and charge balanced.

The same reaction in each source database:
- ModelSEED: Pyruvate + H+ + 2,2-Dialkylglycine = CO2 + L-Alanine + Dialkyl ketone

Names: 2,2-Dialkylglycine carboxylyase(amino-transferring); 2,2-dialkyl-2-amino acid-pyruvate aminotransferase; 2,2-dialkylglycine carboxy-lyase (amino-transferring); 2,2-dialkylglycine carboxy-lyase (amino-transferring, L-alanine-forming); 2,2-dialkylglycine decarboxylase (pyruvate); L-alanine-alpha-ketobutyrate aminotransferase; R03854; alpha-dialkyl amino acid transaminase; dialkyl amino acid (pyruvate) decarboxylase; dialkylamino-acid decarboxylase (pyruvate)
EC numbers: 4.1.1.64 (2,2-dialkylglycine decarboxylase (pyruvate))
Source identifiers: ModelSEED rxn06509
MetaNetX MNXR148413
